Olfr1066 (MGI:MGI:3030900)
Organism: Mus musculus
Type: Gene Ontology causal activity model

Annotated activities:
- Or8k28 acts causally upstream of or within G protein-coupled receptor signaling pathway [sequence alignment: PMID 14611657]
- Or8k28 acts causally upstream of or within sensory perception of smell [sequence alignment: PMID 14611657]
- Or8k28 has olfactory receptor activity [sequence alignment: PMID 14611657]
Other statements:
- Or8k28 (located in membrane) [sequence alignment: PMID 14611657]